# starch degradation locus of [Eubacterium] rectale (PUL0595)

Experimentally studied polysaccharide utilization locus (dbCAN-PUL).
Substrate: starch
Direction: degradation
Organism: [Eubacterium] rectale
Genome: FP929042, 2173768-2180902
Loci: EUR_21100-21130
Evidence: enzyme activity assay, qPCR, crystallization
PMID: 25388295
CAZyme families: CBM82|CBM83|GH13_41
Paper: Molecular details of a starch utilization pathway in the human gut symbiont Eubacterium rectale. 25388295, Mol Microbiol. 2015 Jan;95(2):209-30. doi: 10.1111/mmi.12859. Epub 2014 Dec 19.

Eubacterium rectale is a prominent human gut symbiont yet little is known about the molecular strategies this bacterium has developed to acquire nutrients within the competitive gut ecosystem. Starch is one of the most abundant glycans in the human diet, and E. rectale increases in vivo when the host consumes a diet rich in resistant starch, although it is not a primary degrader of this glycan. Here we present the results of a quantitative proteomics study in which we identify two glycoside hydrolase 13 family enzymes, and three ABC transporter solute-binding proteins that are abundant during growth on starch and, we hypothesize, work together at the cell surface to degrade starch and capture the released maltooligosaccharides. EUR_21100 is a multidomain cell wall anchored amylase that preferentially targets starch polysaccharides, liberating maltotetraose, whereas the membrane-associated maltogenic amylase EUR_01860 breaks down maltooligosaccharides longer than maltotriose. The three solute-binding proteins display a range of glycan-binding specificities that ensure the capture of glucose through maltoheptaose and some alpha1,6-branched glycans. Taken together, we describe a pathway for starch utilization by E. rectale DSM 17629 that may be conserved among other starch-degrading Clostridium cluster XIVa organisms in the human gut.

Genes in order:

EUR_21100, 1-4095 (+): CAZyme, CBM82 + CBM83 + GH13_41
EUR_21110, 4250-5158 (+): Sel1 repeat.
EUR_21120, 5239-6138 (+): transcription factor, HTH_1,DBD-SUPERFAMILY + 0040266
EUR_21130, 6278-7135 (+): signal transduction protein, Pyr_redox_2